# Ptpre (protein tyrosine phosphatase receptor type E)

Organism: Mus musculus
Source: PhosphoSitePlus regulatory sites

Modified sites with a known effect (2):
- Y638 phosphorylation: FIDIFSDyANFK___ | function: molecular association, regulation | process: cell adhesion, altered | protein binding: Pyk2 (induced); Src (induced) | PMID 19692574
- Y695 phosphorylation: FIDIFSDyANFK___ | function: molecular association, regulation; enzymatic activity, induced | process: cell growth, altered | protein binding: GRB2 (induced); TUBA4A (induced); PTPRE (disrupted) | note: Binding to tubulin decreases the cyt-PTPRE phosphatase activity.; reduced dimerization of glycosylated PTPRE mediated by HER2; essential for activation of Src by dephosphorylation | PMID 10490839; 17486066; 17709387

Protein type: EC 3.1.3.48; Membrane protein, integral; Motility/polarity/chemotaxis; PHOSPHATASE; Receptor protein phosphatase, tyrosine
UniProt: P49446-2
